SERPINA1: innate immunity interactions
Curated in InnateDB. Organism: Homo sapiens.

Cleavage reaction involving GZMM and SERPINA1 (protein cleavage; GZMM as enzyme, SERPINA1 as enzyme target). comigration in sds page, PMID 15494398
Complex of 103 interactors (physical association). anti bait coimmunoprecipitation, peripheral blood, PMID 22278372
GZMM interacts with SERPINA1 (physical association). comigration in sds page, PMID 15494398
LGALS3 interacts with SERPINA1 (physical association). pull down, serum, PMID 18263896
SERPINA1 interacts with ADAMTS4 (physical association). coimmunoprecipitation, fibroblast, kidney, PMID 16099106; two hybrid, PMID 16099106
SERPINA1 interacts with HNF1A (physical association; SERPINA1 dna). chromatin immunoprecipitation assays, hepatocyte, liver, PMID 14988562
SERPINA1 interacts with HNF4A (physical association; SERPINA1 dna). unspecified method, PMID 15615695; chromatin immunoprecipitation assays, hepatocyte, liver, PMID 14988562
ZNF558 interacts with SERPINA1 (physical association). anti tag coimmunoprecipitation, epithelial cell, embryonic kidney cell line, PMID 26186194